Caption: Metabolic pathway showing conversion of pyridoxine and pyridoxamine to the active form of vitamin B6 (Pyridoxal 5 phosphate) [].
Paper: Variable treatment response in a patient with pyridoxal N phosphate oxidase (PNPO) deficiency- understanding the paradox. Smilu Mohanlal, et al. Epilepsy Behav Rep. 2020;14:100357. PMC7210397, F3
Pathway figure: Metabolic pathway showing conversion of pyridoxine and pyridoxamine to the active form of vitamin B6 (Pyridoxal 5 phosphate)
